A lipid-related gene of Caenorhabditis elegans (LIPID MAPS Proteome Database).

EC Number: 1.14.19.-
Function: Delta(6) fatty acid desaturase that acts on a range of substrates. Catalyzes the desaturation of linoleic acid (Delta(9,12)-18:2, or C18:2(n-6)) to gamma-linolenic acid (Delta(6,9,12)-18:3, or C18:3(n-6)). {ECO:0000269 PubMed:11972048, ECO:0000269 PubMed:9480865}.
Pathway: Lipid metabolism; polyunsaturated fatty acid biosynthesis. {ECO:0000269 PubMed:11972048, ECO:0000269 PubMed:9480865}.
Similarity: Belongs to the fatty acid desaturase family. {ECO:0000305}.
Similarity: Contains 1 cytochrome b5 heme-binding domain. {ECO:0000305}.
Subcellular Location: Membrane {ECO:0000305}; Multi-pass membrane protein {ECO:0000305}.
Reactome pathways: alpha-linolenic acid (ALA) metabolism; alpha-linolenic (omega3) and linoleic (omega6) acid metabolism; Linoleic acid (LA) metabolism; Metabolism of lipids and lipoproteins
GO function: heme binding (IEA); iron ion binding (IEA); stearoyl-CoA 9-desaturase activity (IDA)
GO process: acetylcholine secretion, neurotransmission (IMP); collagen and cuticulin-based cuticle development (IMP); defecation (IMP); endocytic recycling (IMP); locomotion (IMP); multicellular organism growth (IMP); muscle contraction (IMP); oviposition (IMP); pharyngeal pumping (IMP); protein localization (IMP); regulation of innate immune response (IMP); serotonin secretion (IMP); unsaturated fatty acid biosynthetic process (IMP)
GO component: integral component of membrane (IC)
Domains: Cytochrome b5-like heme/steroid binding domain; Fatty acid desaturase, type 1; Fatty acid/sphingolipid desaturase

This is fat-3, Protein FAT-3 (Caenorhabditis elegans).